Caption: The schema for the construction of KANPHOS. (A) Schematic representation of the Kinase-Interacting Substrate Screening (KISS). In KISS method, rodent brain lysates were extracted and incubated with specific kinase-tag beads and ATP. The bound proteins were subjected to liquid chromatography tandem mass spectrometry (LC-MS/MS) to identify the phosphorylated proteins and their phosphorylation sites. (B) Schematic representation of the Kinase-Oriented Substrate Screening (KIOSS) method. In KIOSS method, mouse coronal brain slices were treated with specific kinase activator/receptor agonist or kinase inhibitor/receptor antagonist to stimulate a specific signaling pathway and then incubated with GST tag pS/T binding domain (such as 14-3-3ζ) to enrich phosphoproteins. The bound proteins were subjected to LC-MS/MS to identify the phosphorylated proteins and their phosphorylation sites. (C) In addition to our own developed phosphoproteomic method, data were also manually curated from the literature and protoarray.
Paper: KANPHOS: A Database of Kinase-Associated Neural Protein Phosphorylation in the Brain. Rijwan Uddin Ahammad, et al. Cells. 2022 Jan;11(1):47. PMC8750479, F1
Pathway figure: KANPHOS: A Database of Kinase-Associated Neural Protein Phosphorylation in the Brain
